Sulfaphenazole
Rattus norvegicus, Comparative Toxicogenomics Database, MeSH D013426

Sulfaphenazole results in decreased expression of:
- Cyp2c11 (PMID 15890479)

Sulfaphenazole results in decreased activity of protein:
- Cyp2c6 (PMID 12814958)

Interactions in context:
- Sulfaphenazole inhibits the reaction [Diclofenac results in increased expression of HMOX1 mRNA] (PMID 12763371)

Effects on cell and tissue processes:
- Sulfaphenazole affects quinone metabolic process, in Microsomes, Liver (PMID 38346634)
- [Sulfaphenazole affects quinone metabolic process] which results in decreased metabolism of N-(1,3-dimethylbutyl)-N'-phenyl-p-phenylenediamine quinone, in Microsomes, Liver (PMID 38346634)
- Sulfaphenazole affects xenobiotic metabolic process, in Microsomes, Liver (PMID 34875353)
- [Sulfaphenazole affects xenobiotic metabolic process] which affects the metabolism of Emodin, in Microsomes, Liver (PMID 34875353)
